# Mothers against decapentaplegic homolog 4 (gene SMAD4, UniProt P97471, HMDBP14461); also called MAD homolog 4, Mothers against DPP homolog 4, Deletion target in pancreatic carcinoma 4 homolog, SMAD family member 4, SMAD 4, Smad4

Organism: Mus musculus
Specific function: Common SMAD (co-SMAD) is the coactivator and mediator of signal transduction by TGF-beta (transforming growth factor). Component of the heterotrimeric SMAD2/SMAD3-SMAD4 complex that forms in the nucleus and is required for the TGF-mediated signaling. Promotes binding of the SMAD2/SMAD4/FAST-1 complex to DNA and provides an activation function required for SMAD1 or SMAD2 to stimulate transcription. Component of the multimeric SMAD3/SMAD4/JUN/FOS complex which forms at the AP1 promoter site; required for synergistic transcriptional activity in response to TGF-beta. May act as a tumor suppressor. Positively regulates PDPK1 kinase activity by stimulating its dissociation from the 14-3-3 protein YWHAQ which acts as a negative regulator (By similarity). Acts synergistically with SMAD1 and YY1 in bone morphogenetic protein (BMP)-mediated cardiac-specific gene expression (PubMed:15329343). Binds to SMAD binding elements (SBEs) (5'-GTCT/AGAC-3') within BMP response element (BMPRE) of cardiac activating regions (PubMed:15329343). In muscle physiology, plays a central role in the balance between atrophy and hypertrophy. When recruited by MSTN, promotes atrophy response via phosphorylated SMAD2/4. MSTN decrease causes SMAD4 release and subsequent recruitment by the BMP pathway to promote hypertrophy via phosphorylated SMAD1/5/8.
Domains: MH1 (PF03165), MH2 (PF03166)

## Pathways
Adherens junction (map04520); AGE-RAGE signaling pathway in diabetic complications (map04933); Apelin signaling pathway (map04371); Cell cycle (map04110); Chronic myeloid leukemia (map05220); Colorectal cancer (map05210); FoxO signaling pathway (map04068); Gastric cancer (map05226); Hepatitis B (map05161); Hepatocellular carcinoma (map05225); Hippo signaling pathway (map04390); Human T-cell leukemia virus 1 infection (map05166); Pancreatic cancer (map05212); Signaling pathways regulating pluripotency of stem cells (map04550); TGF-beta signaling pathway (map04350); Th17 cell differentiation (map04659); Wnt signaling pathway (map04310)

## Associated metabolites
TGF-beta

## Gene Ontology
Biological process: cellular response to glucose stimulus; cell differentiation; spermatogenesis; regulation of cell proliferation; cell proliferation; cellular iron ion homeostasis; response to hypoxia; intracellular signal transduction; male gonad development; anterior/posterior pattern specification; kidney development; negative regulation of cell proliferation; developmental growth; in utero embryonic development; negative regulation of transcription, DNA-dependent; positive regulation of transcription, DNA-dependent; endothelial cell activation; negative regulation of transcription from RNA polymerase II promoter; negative regulation of cell growth; regulation of binding; embryonic digit morphogenesis; anatomical structure morphogenesis; regulation of transcription from RNA polymerase II promoter; positive regulation of transcription from RNA polymerase II promoter; osteoblast differentiation; gastrulation; positive regulation of histone H3-K4 methylation; transforming growth factor beta receptor signaling pathway; negative regulation of ERK1 and ERK2 cascade; ventricular septum morphogenesis; axon guidance; endoderm development; mesoderm development; branching involved in ureteric bud morphogenesis; wound healing; tissue morphogenesis; single fertilization; regulation of hair follicle development; gastrulation with mouth forming second; ovarian follicle development; negative regulation of protein catabolic process; female gonad development; BMP signaling pathway; sebaceous gland development; ERK1 and ERK2 cascade; positive regulation of pri-miRNA transcription by RNA polymerase II; positive regulation of BMP signaling pathway; negative regulation of cell death; positive regulation of epithelial to mesenchymal transition; interleukin-6-mediated signaling pathway; SMAD protein signal transduction; neuron fate commitment; positive regulation of pathway-restricted SMAD protein phosphorylation; epithelial to mesenchymal transition involved in endocardial cushion formation; negative regulation of cardiac muscle hypertrophy; atrioventricular canal development; atrioventricular valve formation; brainstem development; cardiac septum development; endocardial cell differentiation; female gonad morphogenesis; formation of anatomical boundary; left ventricular cardiac muscle tissue morphogenesis; mesendoderm development; metanephric mesenchyme morphogenesis; negative regulation of cardiac myofibril assembly; nephrogenic mesenchyme morphogenesis; neural crest cell differentiation; outflow tract septum morphogenesis; positive regulation of cardiac muscle cell apoptotic process; positive regulation of cell proliferation involved in heart valve morphogenesis; positive regulation of follicle-stimulating hormone secretion; positive regulation of histone H3-K9 acetylation; positive regulation of luteinizing hormone secretion; positive regulation of SMAD protein signal transduction; positive regulation of transforming growth factor beta receptor signaling pathway; regulation of transforming growth factor beta receptor signaling pathway; regulation of transforming growth factor beta2 production; response to transforming growth factor beta; secondary palate development; seminiferous tubule development; SMAD protein complex assembly; somite rostral/caudal axis specification; uterus development
Cellular component: cytosol; cytoplasm; nucleus; nucleoplasm; chromatin; transcription factor complex; centrosome; protein-containing complex; RNA polymerase II transcription regulator complex; activin responsive factor complex; heteromeric SMAD protein complex; SMAD protein complex
Molecular function: metal ion binding; protein homodimerization activity; identical protein binding; collagen binding; chromatin binding; DNA binding; sequence-specific DNA binding transcription factor activity; RNA polymerase II core promoter proximal region sequence-specific DNA binding; sulfate binding; DNA-binding transcription factor activity, RNA polymerase II-specific; DNA-binding transcription activator activity, RNA polymerase II-specific; transcription regulatory region sequence-specific DNA binding; filamin binding; RNA polymerase II transcription regulatory region sequence-specific DNA binding; R-SMAD binding; SMAD binding; I-SMAD binding; RNA polymerase II transcription factor binding; transcription coactivator binding

## References
PMID 15489334, PMID 16141072, PMID 21183079, PMID 9166592, PMID 12370310, PMID 15329343, PMID 16115198, PMID 21145499, PMID 24076600, PMID 20147459